DTX4 (Homo sapiens): relations recorded in Comparative Toxicogenomics Database
Pathway Commons computed the links between genes from records about chemicals. Many just mean that two genes share a chemical or a treatment in the cited papers.

DTX4 has its expression controlled by TGFB1 [PMID 30165855].
DTX4 is affected by 17beta-estradiol [PMID 30165855]; 2,2',5,5'-tetrachlorobiphenyl [PMID 36804509]; 2-palmitoylglycerol [PMID 37199045]; N(alpha)-methyl-L-tryptophan [PMID 31054353]; S-(1,2-dichlorovinyl)-L-cysteine [PMID 35811015]; aflatoxin B1 [PMID 27153756]; amphotericin B [PMID 28534445]; azathioprine [PMID 22623647]; benzo[a]pyrene [PMID 21632981, 22228805]; calcitriol [PMID 16002434]; cisplatin [PMID 27392435]; cyclosporin A [PMID 20106945, 25562108, 27989131]; doxorubicin [PMID 29803840]; enzalutamide [PMID 30940724]; ethyl methanesulfonate [PMID 23649840]; formaldehyde [PMID 23649840]; genistein [PMID 20884965]; lead(0) [PMID 19921347]; leflunomide [PMID 28988120]; lipopolysaccharide [PMID 35811015]; methyl methanesulfonate [PMID 23649840]; paracetamol [PMID 21420995, 29067470, 33387578]; silicon dioxide [PMID 25895662]; sodium arsenite [PMID 28589171]; succimer [PMID 26378955].
DTX4 is affected by sunitinib [PMID 31533062]; valproic acid [PMID 29154799].